Biosynthesis of kendomycin B in Verrucosispora sp.

Organism: Verrucosispora sp. (NCBI taxon 1871626)
Biosynthetic class: PKS
Locus: MZ222135.1, positions 1-79937. Evidence linking the locus to the compound: Heterologous expression; Knock-out studies
Annotation: completeness unknown, quality questionable.

Compounds
kendomycin B: SMILES C[C@H]\1CC[C@@H]2[C@@H]([C@@H]([C@H]([C@@H](O2)C3=C(C(=O)C=C4C3=C[C@@](O4)([C@H](C[C@@H](C/C(=C1)/C)C)C)O)O)C)C)C; bioactivity: antibacterial at 0.5 µg/mL, cytotoxic at 3.3 micromolar; database ids npatlas:NPA025561

Genes, in cluster order
UHY14116.1 (778 aa, + strand): DUF262 domain-containing protein
UHY14117.1 (95 aa, + strand): hypothetical protein
kmy1 (UHY14139.1; 87 aa, - strand): transposase
kmy2 (UHY14118.1; 78 aa, + strand): transposase
kmy3 (UHY14119.1; 375 aa, + strand): transposase. predicted role: other
kmy4 (UHY14120.1; 921 aa, + strand): transcriptional regulator. predicted role: regulatory
kmy5 (UHY14140.1; 274 aa, - strand): NAD(P)-dependent oxidoreductase. predicted role: biosynthetic, additional; domain order PKS_KR
kmy6 (UHY14121.1; 205 aa, + strand): transcriptional regulator. predicted role: regulatory
kmy7 (UHY14122.1; 74 aa, + strand): hypothetical protein
kmy8 (UHY14123.1; 149 aa, + strand): hypothetical protein
kmy9 (UHY14124.1; 517 aa, + strand): FAD-dependent oxidoreductase. predicted role: biosynthetic, additional
kmy10 (UHY14125.1; 3859 aa, + strand): PKS I. predicted role: biosynthetic; domain order PKS_Docking_Nterm - PKS_KS(Modular-KS) - PKS_AT - PKS_DH - PKS_ER - PKS_KR - PKS_PP - PKS_KS(Modular-KS) - PKS_AT - PKS_DH - PKS_KR - PKS_PP - PKS_Docking_Cterm
kmy11 (UHY14126.1; 2143 aa, + strand): PKS I. predicted role: biosynthetic; domain order PKS_Docking_Nterm - PKS_KS(Modular-KS) - PKS_AT - PKS_DH - PKS_ER - PKS_KR - ACP - PKS_Docking_Cterm
kmy12 (UHY14127.1; 3346 aa, + strand): PKS I. predicted role: biosynthetic; domain order PKS_KS(Modular-KS) - PKS_AT - PKS_DH - PKS_ER - PKS_KR - ACP - PKS_KS(Modular-KS) - PKS_AT - ACP - Thioesterase
kmy13 (UHY14128.1; 390 aa, + strand): FAD-dependent monooxygenase. predicted role: other
kmy14 (UHY14141.1; 486 aa, - strand): benzaldehyde dehydrogenase. predicted role: biosynthetic, additional; domains Aldedh
kmy15 (UHY14142.1; 551 aa, - strand): benzoylformate decarboxylase. predicted role: biosynthetic, additional; domains TPP_enzyme_N, TPP_enzyme_C
kmy16 (UHY14143.1; 444 aa, - strand): dioxygenase. predicted role: biosynthetic, additional; domain order ECH
kmy17 (UHY14144.1; 227 aa, - strand): enoyl-CoA hydratase/isomerase. predicted role: biosynthetic, additional; domain order ECH
kmy18 (UHY14145.1; 372 aa, - strand): PKS III. predicted role: biosynthetic; domains Chal_sti_synt_N, Chal_sti_synt_C
kmy19 (UHY14129.1; 4494 aa, + strand): PKS I. predicted role: biosynthetic; domain order CAL_domain - PKS_KR - ACP - PKS_KS(Modular-KS) - PKS_AT - PKS_DH - PKS_KR - PKS_PP - PKS_KS(Modular-KS) - PKS_AT - PKS_DH - PKS_KR
kmy20 (UHY14130.1; 1640 aa, + strand): PKS I. predicted role: biosynthetic; domain order PKS_KS(Modular-KS) - PKS_AT - PKS_KR - PKS_PP - PKS_Docking_Cterm
kmy21 (UHY14131.1; 261 aa, + strand): thioesterase. predicted role: biosynthetic, additional; domain order Thioesterase
kmy22 (UHY14132.1; 644 aa, + strand): methylmalonyl-CoA mutase
kmy23 (UHY14133.1; 723 aa, + strand): methylmalonyl-CoA mutase
kmy24 (UHY14134.1; 343 aa, + strand): methylmalonyl-CoA mutase-associated GTPase
kmy25 (UHY14135.1; 433 aa, + strand): propionyl CoA carboxylase. predicted role: biosynthetic, additional
kmy26 (UHY14146.1; 547 aa, - strand): PQQ-dependent enzyme
kmy27 (UHY14147.1; 174 aa, - strand): hypothetical protein
kmy28 (UHY14148.1; 125 aa, - strand): DoxX family protein
kmy29 (UHY14138.1; 268 aa, - strand): enoyl-CoA hydratase/isomerase. predicted role: biosynthetic, additional; domain order ECH
UHY14136.1 (207 aa, + strand): hypothetical protein
UHY14137.1 (67 aa, + strand): hypothetical protein

References: PMID 34940672, doi:10.3390/md19120673, doi:10.1021/acs.jnatprod.9b00654